Androgen receptor (AR) antagonism leading to nipple retention (NR) in male (mammalian) offspring
Adverse outcome pathway 344, AOP-Wiki. Short name: AR antagonism leading to NR
OECD status: Under Development

Abstract:
This AOP links androgen receptor (AR) antagonism during fetal life with nipple/areola retention (NR) in male rodent offspring. NR, measured around 2 weeks postpartum in laboratory mice and rats, is a marker for feminisation of male offspring.
The AR is a nuclear receptor involved in the transcriptional regulation of various target genes during development and adulthood across species. Its main ligands are testosterone and dihydrotestosterone (DHT). Under normal physiological conditions, testosterone, produced mainly by the testes, is converted by 5α-reductase to DHT locally in tissues; in turn DHT binds AR and activates downstream target genes. AR signalling is necessary for normal masculinization of the developing fetus, and AR action in male rodents signals the nipple anlagen to regress, leaving males with no nipples.
The key events in this pathway are fetal antagonism of the AR in target cells of the nipple anlagen, which leads to inactivation of the AR and failure to suppress development of the nipples, causing retention of nipples, visible postnatally in male offspring. In this instance, the local levels of testosterone or DHT may be normal but prevented from binding to the AR. Downstream of a reduction in AR activation, the molecular mechanisms of nipple retention are unclear, highlighting a knowledge gap in this AOP and potential for further development.
The confidence in each of the KERs comprising the AOP is judged as high, with both high biological plausibility and high confidence in empirical evidence. The mechanistic link between KE-286 (‘altered, transcription of genes by AR’) and AO-1786 (‘Increase, Nipple retention’) is not established, but given the high confidence in the KERs, the overall confidence in the AOP is judged as high.
The AOP supports the regulatory application of NR as a measure of endocrine disruption relevant for human health and the use of NR as an indicator of anti-androgenicity in environmentally relevant species. Even though NR cannot be directly translated to a human endpoint, the AOP is considered human relevant since NR is a clear readout of reduced androgen action and masculinization during development and is considered an ‘adverse outcome’ in OECD test guidelines (TG 443, TG 421, TG 422). The AOP also holds utility for informing on anti-androgenicity more generally, as this modality is highly relevant across mammalian species and vertebrates more broadly due to the conserved nature of the AR and its implication in sexual differentiation across species.

Events in order:
1. Molecular initiating event: Antagonism, Androgen receptor [molecular level]
2. Key event: Decrease, androgen receptor activation [tissue level]
3. Key event: Altered, Transcription of genes by the androgen receptor [tissue level]
4. Adverse outcome: Nipple retention (NR), increased [individual level]

Causal links:
- Antagonism, Androgen receptor leads to Decrease, androgen receptor activation (adjacent, evidence high)
- Decrease, androgen receptor activation leads to Altered, Transcription of genes by the androgen receptor (adjacent, evidence high)
- Antagonism, Androgen receptor leads to Nipple retention (NR), increased (non-adjacent, evidence high)
- Decrease, androgen receptor activation leads to Nipple retention (NR), increased (non-adjacent, evidence high)

Prototypical stressors: Flutamide (CAS 13311-84-7); Vinclozolin (CAS 50471-44-8); Procymidone (CAS 32809-16-8)

Taxa (evidence): rat (high), mouse (low)
Life stages: Foetal (high)
Sex: Male (high)

Background:
This AOP is a part of an AOP network for reduced androgen receptor activation leading to retention of nipples/areolas in male offspring. The other AOPs in this network are AOP-575 (‘Decreased intratesticular testosterone leading to increased nipple retention (NR) in male (mouse and rat) offspring’) and AOP-576 (‘5α-reductase inhibition leading to increased nipple retention (NR) in male (mouse and rat) offspring’). The purpose of the AOP network is to organize the well-established evidence for anti-androgenic mechanisms-of-action leading to increased NR. It can be used in the identification and assessment of endocrine disruptors and to inform predictive toxicology, identification of knowledge gaps for investigation and method development.
This work received funding from the European Food and Safety Authority (EFSA) under Grant agreement no. GP/EFSA/PREV/2022/01.

Development strategy:
The OECD AOP Developer’s Handbook was followed alongside pragmatic approaches (Svingen et al., 2021).
Part of this AOP (MIE-26: Antagonism, androgen receptor; AO 1786: Increase nipple retention, and the non-adjacent KER-2133 linking these) was originally developed based on a literature review conducted in a transparent, semi-systematic manner in peer-reviewed databases using pre-defined inclusion criteria (Pedersen et al., 2022).
MIE 26 was updated in Draskau et al., 2024 as part of an upstream anti-androgenic network developed using mainly key review publications since it was considered canonical knowledge. The anti-androgenic network included upstream KEs (MIE-26: Antagonism, androgen receptor; KE-1614: Decrease, AR activation; KE-286: Altered transcription of genes by the AR) and connecting KERs (KER-2130: Antagonism, AR leads to decrease, AR activation and KER-2124: Decrease, AR activation leads to altered transcription of genes by AR) (Draskau et al., 2024).
The non-adjacent KER-3348, linking reduced AR activation with increased nipple retention, was developed using a systematic weight-of-evidence approach, following the methodology outlined in (Holmer et al., 2024). Publications were retrieved by literature searches in PubMed and Web of Science and extensive screening using pre-defined inclusion and exclusion criteria. Evaluation of methodological reliability of in vivo animal studies was performed using the Science in Risk Assessment and Policy (SciRAP) online tool. As there are currently no in vivo methods to measure AR activation in mammals, six chemical substances with known anti-androgenic mechanisms-of-action were chosen for the empirical evidence for this KER.
The rationale for the inclusion of KEs and KERs in the upstream anti-androgenic network is detailed in (Draskau et al., 2024). The link between the upstream network, more specifically KE 286 (‘altered, transcription of genes by AR’), and AO-1786 (‘increased nipple retention’) likely contains a tissue- and life stage-specific KE that has not been developed, as sufficient evidence is not yet available. Thus, for now, the most evidence for the link between the upstream anti-androgenic network and NR is captured by KER-3348.

Evidence for chemical initiation (Antagonism, Androgen receptor):
A large number of drugs and chemicals have been shown to antagonise the AR using various AR reporter gene assays. The AR is specifically targeted in AR-sensitive cancers, for example the use of the anti-androgenic drug flutamide in treating prostate cancer (Alapi & Fischer, 2006). Flutamide has also been used in several rodent in vivo studies showing anti-androgenic effects (feminization of male offspring) evident by e.g. short anogenital distance (AGD) in males (Foster & Harris, 2005; Hass et al, 2007; Kita et al, 2016). QSAR models can predict AR antagonism for a wide range of chemicals, many of which have shown in vitro antagonistic potential (Vinggaard et al, 2008).

Regulatory relevance (Nipple retention (NR), increased):
NR is recognized by the OECD as a relevant measure for anti-androgenic effects and is mandatory in the test guidelines Extended One Generation Reproductive Toxicity Study, TG 443 (OECD, 2018) and the two screening studies for reproductive toxicity, TGs 421/422 (OECD, 2016a, 2016b). The endpoint is also described in the guidance documents 43 (OECD, 2008) and 151 (OECD, 2013). Furthermore, NR data can be used in chemical risk assessment for setting the No Observed Adverse Effect Level (NOAEL) as stated in the OECD guidance document 151 (OECD, 2013): “A statistically significant change in nipple retention should be evaluated similarly to an effect on AGD as both endpoints indicate an adverse effect of exposure and should be considered in setting a NOAEL”.

Domain of applicability:
The upstream part of the AOP has a broad applicability domain, but the downstream KERs-2133 (Antagonism, AR, leads to increased nipple retention) and KER-3348 (Decrease, AR activation, leads to increased nipple retention) are considered only directly applicable to male rodents (evidence primarily from laboratory rats and mice) during fetal life, restricting the taxonomic applicability of the AOP. Although NR is a feature having been investigated in laboratory rats and mice, it is biologically plausible that the AOP is applicable to other rodent species. The process of retention of nipples by disruption of androgen programming happens in the fetal life stage, but the AO is detected postnatally. Specifically, the MPW (~gestational days (GD) 16-20 in rat, presumably gestational weeks (GW) 8-14 in humans) is the primary fetal window of applicability, but effects outside of this window in fetal life, after androgen production has started, cannot be excluded. In the males of mice and rats, the nipple anlagen are programmed during fetal development by androgens to regress, leading to no visible nipples in males postnatally, while females exhibit nipples. This AOP only contains empirical evidence for the applicability to male rats, but the AOP is considered equally applicable to male mice, as these also normally exhibit nipple regression stimulated by androgens. Moreover, the AOP is indirectly relevant for other taxa, including humans, as nipple retention in male rodents indicates a reduction in fetal masculinization. Nipple retention is therefore included as a mandatory endpoint in multiple OECD Test Guideline studies for developmental and reproductive toxicity and is considered applicable as an adverse outcome to set NOAELs and LOAELs of substances in human health risk assessments.

Essentiality of the key events:
Event | Evidence | Uncertainties, inconsistencies, and contradictory evidence
MIE-26 Antagonism, AR receptor HIGH: This MIE is usually measured in vitro, whereas the downstream events in the AOP are, in most cases measured in vivo. Canonical knowledge of normal male reproductive development provides strong support for essentiality, along with AR knockout models. | Biological plausibility provides strong support for the essentiality of this event, as androgens, acting through AR, are the primary drivers of regression of nipple anlagen in male rat and mice embryos (Imperato-McGinley et al., 1986; Kratochwil, 1977; Kratochwil & Schwartz, 1976). Indirect evidence of the impact of AR antagonism (MIE-26) in vitro on AR activity in vitro: • Several chemical substances, including flutamide and vinclozolin, are known AR antagonists and have been shown to decrease AR activity in vitro (Pedersen et al., 2022; Sonneveld et al., 2004). Indirect evidence of the impact of AR antagonism (MIE-26) in vivo on increased nipple retention (AO-1786): • Rat in vivo exposure to vinclozolin, procymidone and flutamide, which are known AR antagonists, leads to increased nipple retention in offspring (see KER-3348). Direct evidence of the impact of AR antagonism (MIE-26) in vivo on increased nipple retention (AO-1786): • Male Tfm mutant mice, which are insensitive to androgens and believed to be so due to a nonfunctional androgen receptor, present with retained nipples (Kratochwil & Schwartz, 1976) |
KE-1614 Decreased, AR activation HIGH: There is experimental evidence from mutant mice insensitive to androgens showing that the AR is essential for nipple retention in male offspring. There is also evidence from exposure studies in animals that substances antagonizing AR induce nipple retention in male pups. | Biological plausibility provides strong support for the essentiality of this event, as AR activation is critical for normal regression of nipple anlagen in male embryos. Indirect evidence of the impact of decreased AR activation (KE-1614) on altered gene transcription by AR (KE-286): • Exposure to known anti-androgenic chemicals induces a changed gene expression pattern, e.g. in neonatal pig ovaries (Knapczyk-Stwora et al., 2019). Direct evidence of the impact of decreased AR activation (KE-1614) on altered gene transcription by AR (KE-286): • Male AR KO mice have altered gene expression patterns in a broad range of organs (refer to KER-2124). Indirect evidence of the impact of decreased AR activation (KE-1614) on increased nipple retention (AO-1786): • Rat in vivo exposure to vinclozolin, procymidone and flutamide, which are known AR antagonists, leads to increased nipple retention in offspring (see KER-3348). Direct evidence of the impact of decreased AR activation (KE-1614) on increased nipple retention (AO-1786): • Male Tfm mutant mice, which are insensitive to androgens and believed to be so due to a nonfunctional androgen receptor, present with retained nipples (Kratochwil & Schwartz, 1976) |
KE-286 Altered, trans. of genes by AR LOW: Strongest support for essentiality comes from biological plausibility. However, exact transcriptional effects and causality remain to be fully characterised. | Biological plausibility provides support for the essentiality of this event. AR is a nuclear receptor and transcription factor regulating transcription of genes, and androgens, acting through AR, are essential for normal regression of nipple anlagen in male fetuses. | There are currently no AR-responsive genes proven to be causally involved in nipple retention, and it is known that AR can also signal through non-genomic actions (Leung & Sadar, 2017).
Event | Direct evidence | Indirect evidence | Contradictory evidence | Overall essentiality assessment
MIE-26 | *** | ** | | High
KE-1614 | *** | *** | | High
KE-286 | | | | Low (biological plausibility)
*Low level of evidence (some support for essentiality), ** Intermediate level of evidence (evidence for impact on one or more downstream KEs), ***High level of evidence (evidence for impact on AO).

Weight of evidence:
The confidence in each of the KERs comprising the AOP is judged as high, with both high biological plausibility and high confidence in empirical evidence. The mechanistic link between KE-286 (‘altered, transcription of genes by AR’) and AO-1786 (‘Increase, Nipple retention’) is not established, but given the high confidence in the KERs, the overall confidence in the AOP is judged as high.
KER | Biological Plausibility | Empirical Evidence | Rationale
KER-2130 Antagonism, AR leads to decrease, AR activation | High | High (canonical) | It is well established that antagonism of the AR leads to decreased AR activity. Direct evidence for this KER is not possible since KE-1614 can currently not be measured and is considered an in vivo effect. Indirect evidence using proxy read-outs of AR activation, either in vitro or in vivo, strongly supports the relationship (Draskau et al., 2024)
KER-2124 Decrease, AR activation leads to altered, transcription of genes by AR | High | High (canonical) | It is well established that the AR regulates gene transcription. In vivo animal studies and human genomic profiling show tissue-specific changes to gene expression upon disruption of AR.
KER-2133 Antagonism, AR leads to increased nipple retention | High | High | It is well established that androgens drive the regression of nipple anlagen in male rat and mouse fetuses through interaction with the AR receptor. The biological plausibility is high, and so is the empirical evidence, which includes numerous rat studies showing increased nipple retention in male offspring after exposure to well-known anti-androgens.
KER-3348 Decrease, AR activation leads to increased nipple retention. | High | High | It is well established that activation of AR drives the regression of nipple anlagen in males. The empirical evidence includes numerous in vivo toxicity studies indirectly showing that decreased AR activation leads to increased NR in male offspring, with few inconsistencies. The empirical evidence combined with theoretical considerations provides some support for dose, temporal, and incidence concordance for the KER, although this evidence is weak and indirect. It should be recognised that the upstream KE-1614 cannot currently be measured directly (in vivo). Instead, empirical evidence was therefore collected for substances known to affect upstream events. This limitation is not considered to lower the strength of the evidence in this case.

Known modulating factors:
Modulating Factor (MF) | Influence or Outcome | KER(s) involved
Genotype | Extended CAG repeat length in AR is associated with reduced AR activity (Chamberlain et al., 1994; Tut et al., 1997). This MF could initiate the AOP at lower stressor doses. | KER-2124, KER-3348
Rat strain | Long-Evans Hooded rat is less sensitive to NR than the Sprague-Dawley rat (Wolf et al., 1999; You et al., 1998). Thus, the effects on AO at certain stressor doses may vary between strains. | KER-3348

Quantitative considerations:
The quantitative understanding of the AOP is limited. A key difficulty lies in the challenge of extrapolating from in vitro to in vivo events since these cannot be captured within the same experimental framework. Specifically, MIE-26 is evaluated in vitro, while both the AO (NR) and KE-1614 are in vivo endpoints. KE-1614 pertains to AR activation in vivo - currently lacking viable methods for direct measurement.
The difficulties with in vitro-to-in vivo potency extrapolation from studies were exemplified by a comparison of the effects of pyrifluquinazon and bisphenol C in vitro and in utero. In vitro, bisphenol C antagonised the androgen receptor with a much higher potency than pyrifluquinazon, but in vivo, the potencies were reversed with pyrifluquinazon exposure, leading to NR at lower exposure levels than bisphenol C (Gray et al., 2019).

Potential applications:
The AOP supports the regulatory application of NR as a measure of endocrine disruption relevant for human health and the use of NR as an indicator of anti-androgenicity in mammals and other vertebrates in the environment.
NR is a mandatory endpoint in multiple OECD test guidelines, including TG 443 (extended one-generation reproductive toxicity study) and TGs 421/422 (reproductive toxicity screening studies) (OECD 2025a; OECD 2025b; OECD 2025c). NR can contribute to establishing a No Observed Adverse Effect Level (NOAEL), as outlined in OECD guidance documents No. 43 and 151 (OECD 2008; OECD 2013). The ability to derive a NOAEL for increased NR in male rodent offspring, which can serve as a point of departure for determining human safety thresholds, underscores the regulatory significance of this AOP.
The AOP also holds utility for informing on anti-androgenicity more generally, as this modality is highly relevant across mammalian species (Schwartz et al., 2021) and vertebrates more broadly due to the conserved nature of the AR and its implication in sexual differentiation across species (Ogino et al., 2023).

References:
Chamberlain, N. L., Driver, E. D., & Miesfeld, R. L. (1994). The length and location of CAG trinucleotide repeats in the androgen receptor N-terminal domain affect transactivation function. Nucleic Acids Research, 22(15), 3181–3186. https://doi.org/10.1093/nar/22.15.3181
Draskau, M. K., Rosenmai, A. K., Bouftas, N., Johansson, H. K. L., Panagiotou, E. M., Holmer, M. L., Elmelund, E., Zilliacus, J., Beronius, A., Damdimopoulou, P., van Duursen, M., & Svingen, T. (2024). AOP Report: An Upstream Network for Reduced Androgen Signaling Leading to Altered Gene Expression of Androgen Receptor–Responsive Genes in Target Tissues. Environmental Toxicology and Chemistry, 43(11), 2329–2337. https://doi.org/10.1002/etc.5972
Gray, L. E., Furr, J. R., Conley, J. M., Lambright, C. S., Evans, N., Cardon, M. C., Wilson, V. S., Foster, P. M., & Hartig, P. C. (2019). A Conflicted Tale of Two Novel AR Antagonists in Vitro and in Vivo: Pyrifluquinazon Versus Bisphenol C. Toxicological Sciences, 168(2), 632–643. https://doi.org/10.1093/toxsci/kfz010
Holmer ML, Zilliacus J, Draskau MK, Hlisníková H, Beronius A, Svingen T. Methodology for developing data-rich Key Event Relationships for Adverse Outcome Pathways exemplified by linking decreased androgen receptor activity with decreased anogenital distance. Reprod Toxicol. 2024 Sep;128:108662. doi: 10.1016/j.reprotox.2024.108662 . Epub 2024 Jul 8. PMID: 38986849.
Imperato-McGinley J, Binienda Z, Gedney J, & Vaughan ED Jr. (1986). Nipple differentiation in fetal male rats treated with an inhibitor of the enzyme 5 alpha-reductase: definition of a selective role for dihydrotestosterone. Endocrinology, 118(1), 132–137. https://doi.org/10.1210/endo-118-1-132
Knapczyk-Stwora, K., Nynca, A., Ciereszko, R. E., Paukszto, L., Jastrzebski, J. P., Czaja, E., Witek, P., Koziorowski, M., & Slomczynska, M. (2019). Flutamide-induced alterations in transcriptional profiling of neonatal porcine ovaries. Journal of Animal Science and Biotechnology, 10(1), 35. https://doi.org/10.1186/s40104-019-0340-y
Kratochwil, K. (1977). Development and loss of androgen responsiveness in the embryonic rudiment of the mouse mammary gland. Developmental Biology, 61(2), 358–365. https://doi.org/10.1016/0012-1606(77)90305-0
Kratochwil, K., & Schwartz, P. (1976). Tissue interaction in androgen response of embryonic mammary rudiment of mouse: identification of target tissue for testosterone. Proceedings of the National Academy of Sciences, 73(11), 4041–4044. https://doi.org/10.1073/pnas.73.11.4041
Leung, J. K., & Sadar, M. D. (2017). Non-Genomic Actions of the Androgen Receptor in Prostate Cancer. Frontiers in Endocrinology, 8. https://doi.org/10.3389/fendo.2017.00002
OECD (2008), Guidance Document on Mammalian Reproductive Toxicity Testing and Assessment, OECD Series on Testing and Assessment, No. 43, OECD Publishing, Paris, https://doi.org/10.1787/d2631d22-en.
OECD (2013), Guidance Document Supporting OECD Test Guideline 443 on the Extended One-Generational Reproductive Toxicity Test, OECD Series on Testing and Assessment, No. 151, OECD Publishing, Paris, ENV/JM/MONO(2013)10
OECD (2025a). Test No. 421: Reproduction/Developmental Toxicity Screening Test. https://doi.org/10.1787/9789264264380-en
OECD (2025b). Test No. 422: Combined Repeated Dose Toxicity Study with the Reproduction/Developmental Toxicity Screening Test. https://doi.org/10.1787/9789264264403-en
OECD (2025c). Test No. 443: Extended One-Generation Reproductive Toxicity Study. https://doi.org/10.1787/9789264185371-en
Ogino, Y., Ansai, S., Watanabe, E. et al. Evolutionary differentiation of androgen receptor is responsible for sexual characteristic development in a teleost fish. Nat Commun 14, 1428 (2023). https://doi.org/10.1038/s41467-023-37026-6
Pedersen, E. B., Christiansen, S., & Svingen, T. (2022). AOP key event relationship report: Linking androgen receptor antagonism with nipple retention. In Current Research in Toxicology (Vol. 3). Elsevier B.V. https://doi.org/10.1016/j.crtox.2022.100085
Schwartz, C. L., Christiansen, S., Hass, U., Ramhøj, L., Axelstad, M., Löbl, N. M., & Svingen, T. (2021). On the Use and Interpretation of Areola/Nipple Retention as a Biomarker for Anti-androgenic Effects in Rat Toxicity Studies. In Frontiers in Toxicology (Vol. 3). Frontiers Media S.A. https://doi.org/10.3389/ftox.2021.730752
Sonneveld, E., Jansen, H. J., Riteco, J. A., Brouwer, A., & van der Burg, B. (2004). Development of Androgen- and Estrogen-Responsive Bioassays, Members of a Panel of Human Cell Line-Based Highly Selective Steroid-Responsive Bioassays. Toxicological Sciences, 83(1), 136–148. https://doi.org/10.1093/toxsci/kfi005
Svingen, T., Villeneuve, D. L., Knapen, D., Panagiotou, E. M., Draskau, M. K., Damdimopoulou, P., & O’Brien, J. M. (2021). A Pragmatic Approach to Adverse Outcome Pathway Development and Evaluation. Toxicological Sciences, 184(2), 183–190. https://doi.org/10.1093/toxsci/kfab113
Tut, T. G., Ghadessy, F. J., Trifiro, M. A., Pinsky, L., & Yong, E. L. (1997). Long Polyglutamine Tracts in the Androgen Receptor Are Associated with Reduced Trans -Activation, Impaired Sperm Production, and Male Infertility 1. The Journal of Clinical Endocrinology & Metabolism, 82(11), 3777–3782. https://doi.org/10.1210/jcem.82.11.4385
Wolf, C., Lambright, C., Mann, P., Price, M., Cooper, R. L., Ostby, J., & Earl Gray, L. J. (1999). Administration of potentially antiandrogenic pesticides (procymidone, linuron, iprodione, chlozolinate, p,p-DDE, and ketoconazole) and toxic substances (dibutyl-and diethylhexyl phthalate, PCB 169, and ethane dimethane sulphonate) during sexual differentiation produces diverse profiles of reproductive malformations in the male rat. Toxicology and Industrial Health, 15, 94–118. www.stockton-press.co.uk
You L, Casanova M, Archibeque-Engle S, Sar M, Fan LQ, & Heck HA. (1998). Impaired male sexual development in perinatal Sprague-Dawley and Long-Evans hooded rats exposed in utero and lactationally to p,p’-DDE. Toxicological Sciences : An Official Journal of the Society of Toxicology, 45(2), 162–173. https://doi.org/10.1093/toxsci/45.2.162